Correlation between growth factor signaling, the actin cytoskeleton, and CCN2 expression in CHs
Articular Chondrocyte Phenotype Regulation through the Cytoskeleton and the Signaling Processes That Originate from or Converge on the Cytoskeleton: Towards a Novel Understanding of the Intersection between Actin Dynamics and Chondrogenic Function. Jasmin C. Lauer, et al. Int J Mol Sci. 2021 Mar;22(6):3279. PMC8004672, F7

Correlation between growth factor signaling, the actin cytoskeleton, and CCN2 expression in CHs. The actin cytoskeleton modulates FGF-2 and BMP signaling through the Rac1 pathway, affecting the expression of CCN2 that functions as a mechano-sensing regulator []. The CH actin cytoskeleton is regulated through the signaling of the growth factors FGF-2, IGF-1, TGF-β1, and TGF-α. The latter may induce stress fiber formation. Abbreviations: BMP: bone morphogenetic protein, CCN2: connective tissue growth factor, FGF-2: fibroblast growth factor 2, IGF-1: insulin growth factor I, TGF-α: transforming growth factor α, TGF-β1: transforming growth factor β1. Arrows indicate induction.

Text mining of the figure suggests these Homo sapiens genes: IGF1, TGFA, CCN2, RAC1
